cyanide insensitive terminal oxidase (cioA, PA3930)

Organism: Pseudomonas aeruginosa PAO1
Location: Cytoplasmic Membrane
General function: generation of precursor metabolites and energy